YGL140C (SGD:S000003108)
Organism: Saccharomyces cerevisiae S288C
Type: Gene Ontology causal activity model

Annotated activities:
- YGL140C has no recorded biological process [no data found: GO_REF:0000015]
- YGL140C has no recorded molecular function [no data found: GO_REF:0000015]
Other statements:
- YGL140C (located in endoplasmic reticulum) [high throughput direct assay: PMID 26928762]